Non-homologous end joining
Organism: Mus musculus. WikiPathways WP1242.
This pathway was inferred from Homo sapiens pathway WP438(r29612)] with a 91% conversion rate.
Classified as: non-homologous end joining pathway of double-strand break repair

Non-homologous end joining (NHEJ) is a pathway that repairs double-strand breaks in DNA. NHEJ is referred to as "non-homologous" because the break ends are directly ligated without the need for a homologous template, in contrast to homologous recombination, which requires a homologous sequence to guide repair. NHEJ is evolutionarily conserved throughout all kingdoms of life and is the predominant double-strand break repair pathway in mammalian cells. Source Wikipedia.

Steps of the pathway (the order is not curated; it follows the arrows of the diagram):
1. (Xrcc4, Nhej1) leads to Ligase V

Also drawn, without a connecting line: (Prkdc, Xrcc5, Xrcc6); (Xrcc5, Xrcc6, Prkdc); (Xrcc6, Xrcc5); (Xrcc6, Prkdc, Xrcc5); (Prkdc, Xrcc6, Xrcc5); (Xrcc5, Xrcc6); (Xrcc6, Xrcc5, Prkdc); (Xrcc5, Prkdc, Xrcc6)

Gene products (7): Xrcc5, Xrcc6, Prkdc, Mre11a, Xrcc4, Nhej1, Rad50